MNXR129599: (S)-malate dehydrogenase (NAD(+), oxaloacetate-forming)

Reaction: (S)-malate + NHDP = NHDPH + oxaloacetate
Not balanced or not checked.
EC numbers: 1.1.1.37 ((S)-malate dehydrogenase (NAD(+), oxaloacetate-forming))

The same reaction in each source database:
- SABIO-RK 10304: H+ + Oxaloacetate + NHDPH = L-Malate + NHDP+
